# compound 10 [PMID: 15482906]
Type: synthetic organic

Targets:
- mGlu5 receptor [GRM5] (allosteric modulator, negative; pKi 7.9; human; PMID 15482906)
- mGlu5 receptor [GRM5] (allosteric modulator, negative; pIC50 8.2; human; PMID 15482906)